TGFB1 (Homo sapiens): relations recorded in Comparative Toxicogenomics Database (part 3 of 4)
Pathway Commons computed the links between genes from records about chemicals. Many just mean that two genes share a chemical or a treatment in the cited papers.

TGFB1 controls expression of MAPK11 [PMID 30165855]; MAPK8IP1 [PMID 30165855]; MAPK8IP2 [PMID 30165855]; MARCHF4 [PMID 30165855]; MARCKSL1 [PMID 30165855]; MARVELD1 [PMID 30165855]; MATN2 [PMID 30165855]; MATN3 [PMID 30165855]; MBLAC2 [PMID 30165855]; MBOAT2 [PMID 30165855]; MCAM [PMID 30165855]; MCCC1 [PMID 30165855]; MCFD2 [PMID 30165855]; MCIDAS [PMID 30165855]; MCL1 [PMID 16242776]; MCMDC2 [PMID 30165855]; MCRIP2 [PMID 30165855]; MDFI [PMID 30165855]; MDGA1 [PMID 30165855]; MDM2 [PMID 30165855]; MEDAG [PMID 30165855]; MEFV [PMID 30165855]; MEG8 [PMID 38282657]; MEGF6 [PMID 30165855]; MEIS3 [PMID 30165855].
TGFB1 controls expression of MELTF [PMID 30165855]; MERTK [PMID 30165855]; MESP1 [PMID 30165855]; MEX3B [PMID 30165855]; MFAP2 [PMID 30165855]; MFAP3L [PMID 30165855]; MFAP5 [PMID 30165855]; MFSD12 [PMID 30165855]; MFSD6 [PMID 30165855]; MGARP [PMID 30165855]; MGAT4A [PMID 30165855]; MGAT5B [PMID 30165855]; MGLL [PMID 30165855]; MGST1 [PMID 30165855]; MICAL1 [PMID 30165855]; MICAL2 [PMID 30165855]; MIF4GD [PMID 30165855]; MINDY1 [PMID 30165855]; MIR143; MIR145; MIR182 [PMID 29662624]; MIR183 [PMID 29662624]; MIR21; MIR30B; MIR30D.
TGFB1 controls expression of MIR30E; MIR377 [PMID 38282657]; MIR379 [PMID 38282657]; MIR494 [PMID 38282657]; MIR495 [PMID 38282657]; MIR942 [PMID 30097701]; MIR96 [PMID 29662624]; MISP [PMID 30165855]; MISP3 [PMID 30165855]; MKNK2 [PMID 30165855]; MKRN2OS [PMID 30165855]; MKX [PMID 30165855]; MLPH [PMID 30165855]; MLXIP [PMID 30165855]; MLXIPL [PMID 30165855]; MMP13 [PMID 30165855, 35366062]; MMP14 [PMID 30165855]; MMP19 [PMID 30165855]; MMP2 [PMID 30165855, 30292839, 33010222]; MMP25 [PMID 30165855]; MMP28 [PMID 30165855]; MMP9 [PMID 30165855, 32818624, 35366062]; MMRN2 [PMID 30165855]; MN1 [PMID 30165855]; MOB3B [PMID 30165855].
TGFB1 controls expression of MOCOS [PMID 30165855]; MORN3 [PMID 30165855]; MOV10L1 [PMID 30165855]; MPP2 [PMID 30165855]; MPP7 [PMID 30165855]; MPZL2 [PMID 30165855]; MRAP2 [PMID 30165855]; MRAS [PMID 30165855]; MRC2 [PMID 30165855]; MRGPRX3 [PMID 30165855]; MROH6 [PMID 30165855]; MSANTD3 [PMID 30165855]; MSC [PMID 30165855]; MSLN [PMID 30165855]; MSN [PMID 30165855]; MSRB3 [PMID 30165855]; MT1X [PMID 30165855]; MT2A [PMID 28507149, 30165855]; MTCL3 [PMID 30165855]; MTHFD2L [PMID 30165855]; MTSS1 [PMID 30165855]; MTSS2 [PMID 30165855]; MUC1 [PMID 30165855]; MUC15 [PMID 30165855]; MUC16 [PMID 30165855].
TGFB1 controls expression of MUC20 [PMID 30165855]; MVB12B [PMID 30165855]; MX1 [PMID 30165855]; MYB [PMID 30165855]; MYBL1 [PMID 30165855]; MYCL [PMID 30165855]; MYD88; MYEF2 [PMID 30165855]; MYH14 [PMID 30165855]; MYH15 [PMID 30165855]; MYH9 [PMID 30165855]; MYL9 [PMID 30165855]; MYLK [PMID 30165855]; MYLK2 [PMID 30165855]; MYO5C [PMID 30165855]; MYO7B [PMID 30165855]; MYOCD; MYOM3 [PMID 30165855]; MYOZ1 [PMID 30165855]; NACAD [PMID 30165855]; NALCN [PMID 30165855]; NAPRT [PMID 30165855]; NAV1 [PMID 30165855]; NAV3 [PMID 30165855]; NCCRP1 [PMID 30165855].
TGFB1 controls expression of NCF2 [PMID 30165855]; NCK2 [PMID 30165855]; NCOA4; NCOA7 [PMID 30165855]; NCOR2 [PMID 30165855]; NCS1 [PMID 30165855]; NDRG4 [PMID 30165855]; NDST1 [PMID 30165855]; NDUFA4L2 [PMID 30165855]; NECTIN3 [PMID 30165855]; NECTIN4 [PMID 30165855]; NEDD4 [PMID 30165855]; NEDD4L; NEDD9 [PMID 30165855]; NEK11 [PMID 30165855]; NEK6 [PMID 30165855]; NES [PMID 30165855]; NET1 [PMID 30165855]; NETO1 [PMID 30165855]; NEURL1B [PMID 30165855]; NEXN [PMID 30165855]; NFATC4 [PMID 30165855]; NFE2 [PMID 30165855]; NGF [PMID 30165855]; NGFR [PMID 30165855].
TGFB1 controls expression of NHERF1 [PMID 30165855]; NIBAN1 [PMID 30165855]; NID1 [PMID 30165855]; NIM1K [PMID 30165855]; NINJ1 [PMID 30165855]; NINL [PMID 30165855]; NKPD1 [PMID 30165855]; NKX1-2 [PMID 30165855]; NKX3-1 [PMID 30165855]; NLGN2 [PMID 30165855]; NLRC4 [PMID 30165855]; NLRC5 [PMID 30165855]; NLRP1 [PMID 30165855]; NLRP3 [PMID 30165855, 35961541]; NME1 [PMID 20864298]; NME3 [PMID 30165855]; NME4 [PMID 30165855]; NMI [PMID 30165855]; NMNAT3 [PMID 30165855]; NMU [PMID 30165855]; NNMT [PMID 30165855]; NOG [PMID 30165855]; NOL4L [PMID 30165855]; NOSTRIN [PMID 30165855]; NOTCH1 [PMID 30165855].
TGFB1 controls expression of NOTCH3 [PMID 30165855]; NOTCH4 [PMID 30165855]; NOX4 [PMID 30165855, 35961541]; NOX5 [PMID 30165855]; NOXA1 [PMID 30165855]; NPDC1 [PMID 30165855]; NPM2 [PMID 30165855]; NPNT [PMID 30165855]; NPR2 [PMID 30165855]; NPR3 [PMID 30165855]; NPTXR [PMID 30165855]; NQO1 [PMID 9145908, 9405238, 30165855]; NR0B1 [PMID 30165855]; NR4A1 [PMID 30165855]; NRARP [PMID 30165855]; NREP [PMID 30165855]; NRIP3 [PMID 30165855]; NRP2 [PMID 30165855]; NSG1 [PMID 30165855]; NT5DC2 [PMID 30165855]; NT5DC3 [PMID 30165855]; NT5E [PMID 30165855]; NTM [PMID 30165855]; NTNG1 [PMID 30165855]; NUAK1 [PMID 30165855].
TGFB1 controls expression of NUDT11 [PMID 30165855]; NUDT7 [PMID 30165855]; NUP210 [PMID 30165855]; NUPR1 [PMID 30165855]; NXPH3 [PMID 30165855]; OAS1 [PMID 21768398, 30165855]; OCLN [PMID 30165855]; ODAD2 [PMID 30165855]; ODAPH [PMID 30165855]; ODF2L [PMID 30165855]; OGFRL1 [PMID 30165855]; OGG1; OLFM2 [PMID 30165855]; OLFML2A [PMID 30165855]; OLR1 [PMID 30165855]; OPN3 [PMID 30165855]; ORAI2 [PMID 30165855]; OSBP2 [PMID 30165855]; OSBPL5 [PMID 30165855]; OSCAR [PMID 30165855]; OSR1 [PMID 30165855]; OTUB2 [PMID 30165855]; OVOL1 [PMID 30165855]; P2RX6 [PMID 30165855]; P2RY1 [PMID 30165855].
TGFB1 controls expression of P2RY6 [PMID 30165855]; P3H1 [PMID 30165855]; P3H3 [PMID 30165855]; P4HA2 [PMID 30165855]; P4HA3 [PMID 30165855]; P4HTM [PMID 30165855]; PACSIN1 [PMID 30165855]; PADI1 [PMID 30165855]; PADI2 [PMID 30165855]; PAG1 [PMID 30165855]; PAK3 [PMID 30165855]; PAK6 [PMID 30165855]; PALLD [PMID 30165855]; PALM2AKAP2 [PMID 30165855]; PALM3 [PMID 30165855]; PAPSS2 [PMID 30165855]; PARD3B [PMID 30165855]; PARD6A [PMID 30165855]; PARP14 [PMID 30165855]; PBX1 [PMID 30165855]; PC [PMID 30165855]; PCBD1 [PMID 30165855]; PCBP3 [PMID 30165855]; PCCB [PMID 30165855]; PCDH1 [PMID 30165855].
TGFB1 controls expression of PCDH18 [PMID 30165855]; PCDH7 [PMID 30165855]; PCDH9 [PMID 30165855]; PCDHA11 [PMID 30165855]; PCDHA13 [PMID 30165855]; PCDHGB2 [PMID 30165855]; PCDHGB4 [PMID 30165855]; PCDHGC4 [PMID 30165855]; PCDHGC5 [PMID 30165855]; PCED1B [PMID 30165855]; PCK2 [PMID 30165855]; PCOLCE [PMID 30165855]; PCOLCE2 [PMID 30165855]; PCP4L1 [PMID 30165855]; PDCD1LG2 [PMID 30165855]; PDE1C [PMID 30165855]; PDE4A [PMID 30165855]; PDE4B [PMID 30165855]; PDE4C [PMID 30165855]; PDE6A [PMID 30165855]; PDE9A [PMID 30165855]; PDGFA [PMID 30165855]; PDGFB [PMID 30165855]; PDGFC [PMID 30165855]; PDGFD.
TGFB1 controls expression of PDGFRB [PMID 28689299]; PDIA4 [PMID 30165855]; PDIA5 [PMID 30165855]; PDK4 [PMID 30165855]; PDLIM2 [PMID 30165855]; PDLIM3 [PMID 30165855]; PDLIM4 [PMID 30165855]; PDLIM7 [PMID 30165855]; PDPN [PMID 30165855]; PDXK [PMID 30165855]; PDZD4 [PMID 30165855]; PDZK1 [PMID 30165855]; PEA15 [PMID 30165855]; PEG10 [PMID 30165855]; PERM1 [PMID 30165855]; PFKFB4 [PMID 30165855]; PGAM2 [PMID 30165855]; PGAP3 [PMID 30165855]; PGBD1 [PMID 30165855]; PGBD5 [PMID 30165855]; PGF [PMID 30165855]; PGGHG [PMID 30165855]; PGM2 [PMID 30165855]; PGM2L1 [PMID 30165855]; PGPEP1 [PMID 30165855].
TGFB1 controls expression of PHACTR1 [PMID 30165855]; PHETA2 [PMID 30165855]; PHGDH [PMID 30165855]; PHKA1 [PMID 30165855]; PHLDA1 [PMID 30165855]; PHLDA2 [PMID 30165855]; PHLDB1 [PMID 30165855]; PHLPP1 [PMID 30165855]; PI3 [PMID 30165855]; PID1 [PMID 30165855]; PIEZO1 [PMID 30165855]; PIK3C2B [PMID 30165855]; PIK3CB; PIK3CD [PMID 30165855]; PIK3IP1 [PMID 30165855]; PIK3R3 [PMID 30165855]; PIM3 [PMID 30165855]; PINK1 [PMID 30165855]; PIR [PMID 30165855]; PITPNM2 [PMID 30165855]; PIWIL2 [PMID 30165855]; PKP2 [PMID 30165855]; PLA2G4A [PMID 30165855]; PLA2G4C [PMID 30165855]; PLA2G6 [PMID 30165855].
TGFB1 controls expression of PLA2R1 [PMID 30165855]; PLAAT3 [PMID 30165855]; PLAAT4 [PMID 30165855]; PLAT [PMID 30165855]; PLAU [PMID 30165855]; PLAUR; PLB1 [PMID 30165855]; PLCB4 [PMID 30165855]; PLCD3 [PMID 30165855]; PLD5 [PMID 30165855]; PLD6 [PMID 30165855]; PLEK2 [PMID 30165855]; PLEKHA4 [PMID 30165855]; PLEKHA6 [PMID 30165855]; PLEKHA7 [PMID 30165855]; PLEKHB1 [PMID 30165855]; PLEKHF1 [PMID 30165855]; PLEKHG6 [PMID 30165855]; PLEKHH3 [PMID 30165855]; PLEKHN1 [PMID 30165855]; PLEKHO1 [PMID 30165855]; PLIN4 [PMID 30165855]; PLIN5 [PMID 30165855]; PLK3 [PMID 30165855]; PLOD2 [PMID 30165855].
TGFB1 controls expression of PLPP3 [PMID 30165855]; PLS1 [PMID 30165855]; PLXNA2 [PMID 30165855]; PLXNA4 [PMID 30165855]; PLXND1 [PMID 30165855]; PMEPA1 [PMID 30165855]; PNMA2 [PMID 30165855]; PODNL1 [PMID 30165855]; PODXL [PMID 30165855]; POF1B [PMID 30165855]; POLM [PMID 30165855]; PORCN [PMID 30165855]; POSTN [PMID 33010222]; POU2F2 [PMID 30165855]; POU2F3 [PMID 30165855]; PPARG [PMID 9065481, 11872672, 17011499, 19843474, 20206132, 21425435 and 1 more]; PPARGC1A [PMID 30165855]; PPFIA3 [PMID 30165855]; PPFIBP2 [PMID 30165855]; PPL [PMID 30165855]; PPM1H [PMID 30165855]; PPP1R16B [PMID 30165855]; PPP1R18 [PMID 30165855]; PPP1R3C [PMID 30165855]; PPP1R9A [PMID 30165855].
TGFB1 controls expression of PPP2R2C [PMID 30165855]; PRDM8 [PMID 30165855]; PRF1 [PMID 20145137]; PRICKLE1 [PMID 30165855]; PRICKLE2 [PMID 30165855]; PRKAA1; PRKAA2 [PMID 30165855]; PRKACB [PMID 30165855]; PRKCD [PMID 30165855]; PRKCE [PMID 30165855]; PRKCH [PMID 30165855]; PROC [PMID 30165855]; PRODH [PMID 30165855]; PROM2 [PMID 30165855]; PROS1 [PMID 30165855]; PRR15 [PMID 30165855]; PRR15L [PMID 30165855]; PRR36 [PMID 30165855]; PRR4 [PMID 30165855]; PRR5L [PMID 30165855]; PRRG4 [PMID 30165855]; PRRT3 [PMID 30165855]; PRSS16 [PMID 30165855]; PRSS22 [PMID 30165855]; PRSS23 [PMID 30165855].
TGFB1 controls expression of PRSS8 [PMID 30165855]; PSAPL1 [PMID 30165855]; PSAT1 [PMID 30165855]; PSCA [PMID 30165855]; PSD [PMID 30165855]; PSD4 [PMID 30165855]; PSMB10 [PMID 30165855]; PSMB8 [PMID 30165855]; PSMB9 [PMID 30165855]; PSMD2 [PMID 30165855]; PSME1 [PMID 30165855]; PSTPIP2 [PMID 30165855]; PTAFR [PMID 30165855]; PTEN; PTGER4 [PMID 30165855]; PTGES [PMID 30165855]; PTGFRN [PMID 30165855]; PTGS2 [PMID 30165855]; PTHLH [PMID 30165855]; PTPN21 [PMID 30165855]; PTPRB [PMID 30165855]; PTPRE [PMID 30165855]; PTPRH [PMID 30165855]; PTPRK [PMID 30165855]; PTPRN [PMID 30165855].
TGFB1 controls expression of PTPRO [PMID 30165855]; PTPRQ [PMID 30165855]; PWWP2B [PMID 30165855]; PWWP3B [PMID 30165855]; PXN [PMID 30165855]; PYGO1 [PMID 30165855]; QPCT [PMID 30165855]; RAB11FIP5 [PMID 30165855]; RAB17 [PMID 30165855]; RAB20 [PMID 30165855]; RAB25 [PMID 30165855]; RAB26 [PMID 30165855]; RAB27B [PMID 30165855]; RAB30 [PMID 30165855]; RAB38 [PMID 30165855]; RAB3A [PMID 30165855]; RAB3B [PMID 30165855]; RAB3D [PMID 30165855]; RAB7B [PMID 30165855]; RABGGTA [PMID 30165855]; RAET1E [PMID 30165855]; RAI14 [PMID 30165855]; RALGAPA2 [PMID 30165855]; RALGDS [PMID 30165855]; RALGPS1 [PMID 30165855].
TGFB1 controls expression of RAMP2 [PMID 30165855]; RAP1GAP [PMID 30165855]; RAP1GAP2 [PMID 30165855]; RAPGEF2 [PMID 30165855]; RAPGEFL1 [PMID 30165855]; RARA; RARG [PMID 30165855]; RARRES2 [PMID 30165855]; RASA3 [PMID 30165855]; RASAL1 [PMID 30165855]; RASEF [PMID 30165855]; RASGRF1 [PMID 30165855]; RASGRP2 [PMID 30165855]; RASL10B [PMID 30165855]; RASL11B [PMID 30165855]; RASSF10 [PMID 30165855]; RASSF5 [PMID 30165855]; RASSF6 [PMID 30165855]; RBBP8NL [PMID 30165855]; RBM24 [PMID 30165855]; RBM47 [PMID 30165855]; RBMS2 [PMID 30165855]; RBP1 [PMID 30165855]; RBPMS [PMID 30165855]; RCN3 [PMID 30165855].
TGFB1 controls expression of RCSD1 [PMID 30165855]; RDH16 [PMID 30165855]; RDH5 [PMID 30165855]; RDM1 [PMID 30165855]; REEP2 [PMID 30165855]; REEP6 [PMID 30165855]; RELA; REPIN1 [PMID 30165855]; RETREG1 [PMID 30165855]; REXO2 [PMID 30165855]; RFLNB [PMID 30165855]; RFTN1 [PMID 30165855]; RGL3 [PMID 30165855]; RGMA [PMID 30165855]; RGS16 [PMID 30165855]; RGS17 [PMID 30165855]; RGS7 [PMID 30165855]; RHBDL1 [PMID 30165855]; RHEBL1 [PMID 30165855]; RHOBTB1 [PMID 30165855]; RHOU [PMID 30165855]; RHOV [PMID 30165855]; RHPN1 [PMID 30165855]; RHPN2 [PMID 30165855]; RIMBP3 [PMID 30165855].
TGFB1 controls expression of RIMS4 [PMID 30165855]; RIN1 [PMID 30165855]; RINL [PMID 30165855]; RMND5A [PMID 30165855]; RMND5B [PMID 30165855]; RNASE7 [PMID 30165855]; RNASET2 [PMID 30165855]; RND2 [PMID 30165855]; RNF122 [PMID 30165855]; RNF125 [PMID 30165855]; RNF144B [PMID 30165855]; RNF19A [PMID 30165855]; RNF208 [PMID 30165855]; RNF223 [PMID 30165855]; RNF39 [PMID 30165855]; RNFT2 [PMID 30165855]; ROBO3 [PMID 30165855]; ROBO4 [PMID 30165855]; ROR1 [PMID 30165855]; ROR2 [PMID 30165855]; RORC [PMID 27783946, 30165855]; ROS1 [PMID 30165855]; RPL27 [PMID 20864298]; RPS6KA2 [PMID 30165855]; RRAD [PMID 30165855].
TGFB1 controls expression of RRAS [PMID 30165855]; RRBP1 [PMID 30165855]; RSPH1 [PMID 30165855]; RTN4RL1 [PMID 30165855]; RTP4 [PMID 30165855]; RUNX1 [PMID 30165855]; RUNX1T1 [PMID 30165855]; RUNX2 [PMID 30165855]; RUSC2 [PMID 30165855]; S100A11 [PMID 30165855]; S100A8 [PMID 30165855]; S100A9 [PMID 30165855]; S100P [PMID 30165855]; SAA2 [PMID 30165855]; SAA4 [PMID 30165855]; SACS [PMID 30165855]; SAMD10 [PMID 30165855]; SAMD11 [PMID 30165855]; SAMD12 [PMID 30165855]; SAMD13 [PMID 30165855]; SAMD4A [PMID 30165855]; SAMD5 [PMID 30165855]; SAMSN1 [PMID 30165855]; SANBR [PMID 30165855]; SAPCD2 [PMID 30165855].
TGFB1 controls expression of SCARF2 [PMID 30165855]; SCD5 [PMID 30165855]; SCEL [PMID 30165855]; SCG5 [PMID 30165855]; SCN8A [PMID 30165855]; SCNN1B [PMID 30165855]; SCNN1G [PMID 30165855]; SDC2 [PMID 30165855]; SDC3 [PMID 30165855]; SDF2L1 [PMID 30165855]; SDHAF4 [PMID 30165855]; SEC14L2 [PMID 30165855]; SEC24D [PMID 30165855]; SECTM1 [PMID 30165855]; SELENBP1 [PMID 30165855]; SELENOM [PMID 30165855]; SEMA3A [PMID 30165855]; SEMA3B [PMID 30165855]; SEMA3C [PMID 30165855]; SEMA3E [PMID 30165855]; SEMA4A [PMID 30165855]; SEMA4D [PMID 30165855]; SEMA5B [PMID 30165855]; SEMA6B [PMID 30165855]; SEMA7A [PMID 30165855].
TGFB1 controls expression of SEPTIN5 [PMID 30165855]; SERPINA3 [PMID 30165855]; SERPINB13 [PMID 30165855]; SERPINB2 [PMID 30165855]; SERPINB3 [PMID 30165855]; SERPINB4 [PMID 30165855]; SERPINB5 [PMID 30165855]; SERPINB7 [PMID 30165855]; SERPINB9 [PMID 30165855]; SERPINE1 [PMID 30165855]; SERPINE2 [PMID 30165855]; SERPINF1 [PMID 30165855]; SERPINI1 [PMID 30165855]; SERTAD2 [PMID 30165855]; SESN1 [PMID 30165855]; SESN3 [PMID 30165855]; SETBP1 [PMID 30165855]; SEZ6L2 [PMID 30165855]; SFXN2 [PMID 30165855]; SGK1 [PMID 30165855]; SGPP2 [PMID 30165855]; SGSH [PMID 30165855]; SH2D2A [PMID 30165855]; SH3BGRL3 [PMID 30165855]; SH3D21 [PMID 30165855].
TGFB1 controls expression of SH3GL3 [PMID 30165855]; SH3KBP1 [PMID 30165855]; SH3PXD2A [PMID 30165855]; SH3RF1 [PMID 30165855]; SH3RF3 [PMID 30165855]; SH3TC2 [PMID 30165855]; SH3YL1 [PMID 30165855]; SHANK3 [PMID 30165855]; SHISAL1 [PMID 30165855]; SHOX2 [PMID 30165855]; SHROOM1 [PMID 30165855]; SHROOM4 [PMID 30165855]; SIDT1 [PMID 30165855]; SIGIRR [PMID 30165855]; SIK1 [PMID 30165855]; SIPA1L1 [PMID 30165855]; SIRPA [PMID 30165855]; SIRT1; SKI [PMID 30165855]; SKIL [PMID 30165855]; SKP2 [PMID 30165855]; SLA [PMID 30165855]; SLAIN1 [PMID 30165855]; SLAMF8 [PMID 30165855]; SLAMF9 [PMID 30165855].
TGFB1 controls expression of SLC12A5 [PMID 30165855]; SLC13A5 [PMID 30165855]; SLC16A12 [PMID 30165855]; SLC16A14 [PMID 30165855]; SLC16A4 [PMID 30165855]; SLC16A6 [PMID 30165855]; SLC16A7 [PMID 30165855]; SLC17A7 [PMID 30165855]; SLC19A2 [PMID 30165855]; SLC19A3 [PMID 30165855]; SLC1A1 [PMID 30165855]; SLC22A15 [PMID 30165855]; SLC22A17 [PMID 30165855]; SLC22A18 [PMID 30165855]; SLC22A23 [PMID 30165855]; SLC22A3 [PMID 30165855]; SLC22A4 [PMID 30165855]; SLC25A18 [PMID 30165855]; SLC25A19 [PMID 30165855]; SLC25A22 [PMID 30165855]; SLC25A33 [PMID 30165855]; SLC25A37 [PMID 30165855]; SLC25A4 [PMID 30165855]; SLC26A2 [PMID 30165855]; SLC27A2 [PMID 30165855].
TGFB1 controls expression of SLC27A6 [PMID 30165855]; SLC29A1 [PMID 30165855]; SLC29A2 [PMID 30165855]; SLC29A3 [PMID 30165855]; SLC29A4 [PMID 30165855]; SLC2A1; SLC2A12 [PMID 30165855]; SLC2A3 [PMID 30165855]; SLC2A6 [PMID 30165855]; SLC2A9 [PMID 30165855]; SLC35C1 [PMID 30165855]; SLC35F3 [PMID 30165855]; SLC38A4 [PMID 30165855]; SLC38A5 [PMID 30165855]; SLC39A10 [PMID 30165855]; SLC3A2 [PMID 30165855]; SLC44A3 [PMID 30165855]; SLC45A3 [PMID 30165855]; SLC45A4 [PMID 30165855]; SLC46A3 [PMID 30165855]; SLC47A1 [PMID 30165855]; SLC47A2 [PMID 30165855]; SLC48A1 [PMID 30165855]; SLC4A3 [PMID 30165855]; SLC52A1 [PMID 30165855].
TGFB1 controls expression of SLC66A1LP [PMID 30165855]; SLC6A17 [PMID 30165855]; SLC6A9 [PMID 30165855]; SLC7A11 [PMID 30165855]; SLC7A4 [PMID 30165855]; SLC7A5 [PMID 30165855]; SLC7A8 [PMID 30165855]; SLC8A1 [PMID 30165855]; SLC9A5 [PMID 30165855]; SLC9A9 [PMID 30165855]; SLCO2A1 [PMID 30165855]; SLCO3A1 [PMID 30165855]; SLCO4A1 [PMID 30165855]; SLFN5 [PMID 30165855]; SLIT3 [PMID 30165855]; SLITRK5 [PMID 30165855]; SLPI [PMID 30165855]; SMAD1; SMAD2 [PMID 21337027, 27682480, 35366062]; SMAD3 [PMID 27682480, 35366062]; SMAD4 [PMID 21337027, 35366062]; SMAD6 [PMID 30165855]; SMAD7 [PMID 30165855]; SMARCD2 [PMID 30165855]; SMIM10 [PMID 30165855].
TGFB1 controls expression of SMIM10L2A [PMID 30165855]; SMOC2 [PMID 30165855]; SMOX [PMID 30165855]; SMPDL3B [PMID 30165855]; SMTN [PMID 30165855]; SMURF1 [PMID 30165855]; SMURF2 [PMID 30165855]; SNAI1 [PMID 30165855, 35366062, 35961541]; SNAI2 [PMID 30165855, 31697999, 35366062]; SNAI3 [PMID 30165855]; SNCAIP [PMID 30165855]; SNTA1 [PMID 30165855]; SNTB1 [PMID 30165855]; SOBP [PMID 30165855]; SOCS1 [PMID 21768398]; SOCS2 [PMID 21768398]; SOCS3 [PMID 21768398]; SOD2 [PMID 30165855]; SOD3 [PMID 30165855]; SORCS2 [PMID 30165855]; SORL1 [PMID 30165855]; SOSTDC1 [PMID 30165855]; SOWAHB [PMID 30165855]; SOWAHC [PMID 30165855]; SOX4 [PMID 30165855].
TGFB1 controls expression of SOX6 [PMID 30165855]; SOX9 [PMID 30165855]; SP6 [PMID 30165855]; SPARC [PMID 30165855]; SPATA13 [PMID 30165855]; SPATA6L [PMID 30165855]; SPDEF [PMID 30165855]; SPDL1 [PMID 30165855]; SPHK1 [PMID 30165855]; SPOCD1 [PMID 30165855]; SPOCK1 [PMID 30165855]; SPOCK2 [PMID 30165855]; SPON1 [PMID 30165855]; SPRED1 [PMID 30165855]; SPRED3 [PMID 30165855]; SPRY1 [PMID 30165855]; SPRY4 [PMID 30165855]; SPTBN5 [PMID 30165855]; SPTSSB [PMID 30165855]; SQOR [PMID 30165855]; SRC [PMID 30165855]; SRF; SRGAP3 [PMID 30165855]; SRPX [PMID 30165855]; SRRM3 [PMID 30165855].
TGFB1 controls expression of SSBP2 [PMID 30165855]; SSC5D [PMID 30165855]; SSH1 [PMID 30165855]; SSR3 [PMID 30165855]; SSUH2 [PMID 30165855]; ST14 [PMID 30165855]; ST3GAL1 [PMID 30165855]; ST3GAL4 [PMID 30165855]; ST6GALNAC1 [PMID 30165855]; ST6GALNAC2 [PMID 30165855]; STAP2 [PMID 30165855]; STARD5 [PMID 30165855]; STARD9 [PMID 30165855]; STAT3; STAT4 [PMID 30165855]; STC1 [PMID 30165855]; STEAP1 [PMID 30165855]; STEAP4 [PMID 30165855]; STK10 [PMID 30165855]; STK38L [PMID 30165855]; STMN3 [PMID 30165855]; STOM [PMID 30165855]; STON2 [PMID 30165855]; STOX1 [PMID 30165855]; STX2 [PMID 30165855].
TGFB1 controls expression of SULF2 [PMID 30165855]; SULT1A1 [PMID 30165855]; SULT1A2 [PMID 30165855]; SULT1A4 [PMID 30165855]; SULT1E1 [PMID 30165855]; SULT2B1 [PMID 30165855]; SUSD2 [PMID 30165855]; SUSD5 [PMID 30165855]; SVEP1 [PMID 30165855]; SVIP [PMID 30165855]; SYBU [PMID 30165855]; SYDE1 [PMID 30165855]; SYK [PMID 30165855]; SYNGR2 [PMID 30165855]; SYNPO [PMID 30165855]; SYT1 [PMID 30165855]; SYT11 [PMID 30165855]; SYT12 [PMID 30165855]; SYT14 [PMID 30165855]; SYTL1 [PMID 30165855]; SYTL2 [PMID 30165855]; TACSTD2 [PMID 30165855]; TAGLN [PMID 18607632, 30165855]; TAGLN2 [PMID 30165855]; TANC2 [PMID 30165855].
TGFB1 controls expression of TAP1 [PMID 30165855]; TAPBPL [PMID 30165855]; TARS3 [PMID 30165855]; TAX1BP3 [PMID 30165855]; TBC1D19 [PMID 30165855]; TBC1D30 [PMID 30165855]; TBC1D3G [PMID 30165855]; TBC1D8 [PMID 30165855]; TBX18 [PMID 30165855]; TBX21 [PMID 27783946]; TBX3 [PMID 30165855]; TBXA2R [PMID 30165855]; TCEA3 [PMID 30165855]; TCF4 [PMID 30165855]; TCF7 [PMID 30165855]; TCN2 [PMID 30165855]; TEAD2 [PMID 30165855]; TEF [PMID 30165855]; TENM2 [PMID 30165855]; TENM4 [PMID 30165855]; TENT5B [PMID 30165855]; TENT5C [PMID 30165855]; TES [PMID 30165855]; TF; TFAP2C [PMID 30165855].
TGFB1 controls expression of TGFB1I1 [PMID 30165855]; TGFB2 [PMID 30165855]; TGFB3; TGFBI [PMID 30165855]; TGFBR1 [PMID 33617803]; TGFBR3 [PMID 30165855]; TGM1 [PMID 30165855]; TGM2 [PMID 30165855]; THBD [PMID 30165855]; THBS1 [PMID 30165855]; THBS2 [PMID 30165855]; THEM6 [PMID 30165855]; THOC6 [PMID 30165855]; THRB [PMID 30165855]; THY1 [PMID 30165855]; TIAM2 [PMID 30165855]; TICAM2 [PMID 30165855]; TIMP1 [PMID 28689299, 35366062]; TIMP2 [PMID 35366062]; TIPARP [PMID 30165855]; TJP1; TJP3 [PMID 30165855]; TKFC [PMID 30165855]; TKT [PMID 30165855]; TLCD4 [PMID 30165855].
TGFB1 controls expression of TLL1 [PMID 30165855]; TLNRD1 [PMID 30165855]; TLR2 [PMID 30165855]; TLR3 [PMID 30165855]; TLR5 [PMID 30165855]; TM4SF1 [PMID 30165855]; TM4SF19 [PMID 30165855]; TM7SF2 [PMID 30165855]; TM7SF3 [PMID 30165855]; TMC4 [PMID 30165855]; TMC5 [PMID 30165855]; TMC7 [PMID 30165855]; TMCC1 [PMID 30165855]; TMCC3 [PMID 30165855]; TMED7-TICAM2 [PMID 30165855]; TMEM105 [PMID 30165855]; TMEM125 [PMID 30165855]; TMEM129 [PMID 30165855]; TMEM130 [PMID 30165855]; TMEM132A [PMID 30165855]; TMEM139 [PMID 30165855]; TMEM154 [PMID 30165855]; TMEM170B [PMID 30165855]; TMEM178B [PMID 30165855]; TMEM184A [PMID 30165855].
TGFB1 controls expression of TMEM200A [PMID 30165855]; TMEM200B [PMID 30165855]; TMEM229B [PMID 30165855]; TMEM238 [PMID 30165855]; TMEM255A [PMID 30165855]; TMEM263 [PMID 30165855]; TMEM38A [PMID 30165855]; TMEM44 [PMID 30165855]; TMEM45A [PMID 30165855]; TMEM45B [PMID 30165855]; TMEM52 [PMID 30165855]; TMEM61 [PMID 30165855]; TMEM79 [PMID 30165855]; TMEM92 [PMID 30165855]; TMPRSS13 [PMID 30165855]; TMPRSS2 [PMID 30165855]; TMPRSS4 [PMID 30165855]; TMSB15B [PMID 30165855]; TMT1A [PMID 21768398, 30165855]; TMT1B [PMID 30165855]; TNC [PMID 30165855]; TNF; TNFAIP1 [PMID 30165855]; TNFAIP6 [PMID 30165855]; TNFRSF10C [PMID 30165855].
TGFB1 controls expression of TNFRSF19 [PMID 30165855]; TNFRSF6B [PMID 30165855]; TNFSF10 [PMID 16242776]; TNFSF13B [PMID 21768398]; TNFSF14 [PMID 30165855]; TNIK [PMID 30165855]; TNNC1 [PMID 30165855]; TNNT1 [PMID 30165855]; TNNT2 [PMID 30165855]; TNNT3 [PMID 30165855]; TNS1 [PMID 30165855]; TNS3 [PMID 30165855]; TNS4 [PMID 30165855]; TOX [PMID 30165855]; TP53 [PMID 32980322]; TP53I3 [PMID 30165855]; TP73 [PMID 30165855]; TPM1 [PMID 30165855]; TPM4 [PMID 20864298, 30165855]; TPRG1 [PMID 30165855]; TPRN [PMID 30165855]; TPST1 [PMID 30165855]; TRABD2A [PMID 30165855]; TRABD2B [PMID 30165855]; TRAF1 [PMID 30165855].
TGFB1 controls expression of TRANK1 [PMID 30165855]; TRAP1 [PMID 30165855]; TREM2 [PMID 30165855]; TRIL [PMID 30165855]; TRIM16 [PMID 30165855]; TRIM16L [PMID 30165855]; TRIM22 [PMID 30165855]; TRIM29 [PMID 30165855]; TRIM36 [PMID 30165855]; TRIM47 [PMID 30165855]; TRIM69 [PMID 30165855]; TRIML2 [PMID 30165855]; TRIO [PMID 30165855]; TRNP1 [PMID 30165855]; TRO [PMID 30165855]; TRPC1 [PMID 30165855]; TRPV4 [PMID 30165855]; TSC22D1 [PMID 30165855]; TSC22D2 [PMID 30165855]; TSHZ3 [PMID 30165855]; TSLP [PMID 30165855]; TSPAN1 [PMID 30165855]; TSPAN33 [PMID 30165855]; TSPAN5 [PMID 30165855]; TSPAN7 [PMID 30165855].
TGFB1 controls expression of TSTD1 [PMID 30165855]; TTC21A [PMID 30165855]; TTC32 [PMID 30165855]; TTC39A [PMID 30165855]; TTC39C [PMID 30165855]; TTC9 [PMID 30165855]; TTLL7 [PMID 30165855]; TTPAL [PMID 30165855]; TUBA1A [PMID 30165855]; TUBA4A [PMID 30165855]; TUBB3 [PMID 30165855]; TUBB4A [PMID 30165855]; TUFT1 [PMID 30165855]; TWIST2 [PMID 30165855]; TXNIP [PMID 35961541]; TXNRD1 [PMID 30165855]; UAP1 [PMID 30165855]; UBA7 [PMID 30165855]; UBALD2 [PMID 30165855]; UBASH3B [PMID 30165855]; UBE2L6 [PMID 30165855]; UBXN10 [PMID 30165855]; UCN2 [PMID 30165855]; UGDH [PMID 30165855]; UGT1A1 [PMID 30165855].
TGFB1 controls expression of UGT1A6 [PMID 30165855]; ULBP1 [PMID 30165855]; ULK3 [PMID 30165855]; UNC5B [PMID 30165855]; UNC5D [PMID 30165855]; UPK1B [PMID 30165855]; UPK3B [PMID 30165855]; USH1G [PMID 30165855]; USP18 [PMID 30165855]; USP2 [PMID 30165855]; USPL1 [PMID 30165855]; UST [PMID 30165855]; VASH2 [PMID 30165855]; VAV2 [PMID 30165855]; VAV3 [PMID 30165855]; VCAM1 [PMID 30165855]; VCAN [PMID 30165855]; VDAC1 [PMID 20864298]; VDR [PMID 30165855, 33309619]; VEGFA; VEGFC [PMID 30165855]; VGLL1 [PMID 30165855]; VILL [PMID 30165855]; VIM [PMID 21829520, 26685284, 26701723, 29113749, 30165855, 33010222 and 2 more]; VLDLR [PMID 30165855].
TGFB1 controls expression of VMP1 [PMID 30165855]; VSIG10L [PMID 30165855]; VSIR [PMID 30165855]; VSNL1 [PMID 30165855]; VSTM2L [PMID 30165855]; VTCN1 [PMID 30165855]; VWA2 [PMID 30165855]; VWF [PMID 30165855]; VXN [PMID 30165855]; WDR91 [PMID 30165855]; WFDC2 [PMID 30165855]; WIPF1 [PMID 30165855]; WNK2 [PMID 30165855]; WNK4 [PMID 30165855]; WNT10A [PMID 30165855]; WNT3 [PMID 30165855]; WNT3A [PMID 30165855]; WNT4 [PMID 30165855]; WNT5A [PMID 30165855]; WNT5B [PMID 30165855]; WNT7A [PMID 30165855]; WNT9A [PMID 30165855]; XAF1 [PMID 28507149]; XDH [PMID 30165855]; XKR6 [PMID 30165855].
TGFB1 controls expression of XKRX [PMID 30165855]; YBX3 [PMID 30165855]; ZBED2 [PMID 30165855]; ZBED3 [PMID 30165855]; ZBTB16 [PMID 30165855]; ZBTB46 [PMID 30165855]; ZBTB7B [PMID 30165855]; ZBTB7C [PMID 30165855]; ZC3H12A [PMID 30165855]; ZDHHC17 [PMID 30165855]; ZDHHC21 [PMID 30165855]; ZDHHC23 [PMID 30165855]; ZEB1 [PMID 29113749, 30165855, 35366062]; ZEB2 [PMID 30165855, 31697999, 35366062]; ZFP36L1 [PMID 30165855]; ZFP36L2 [PMID 30165855]; ZFP57 [PMID 30165855]; ZFP69B [PMID 30165855]; ZFP92 [PMID 30165855]; ZFYVE28 [PMID 30165855]; ZG16B [PMID 30165855]; ZMYND15 [PMID 30165855]; ZNF219 [PMID 30165855]; ZNF22 [PMID 30165855]; ZNF354A [PMID 30165855].